Target: PLAGL1
Organism: Homo sapiens
Identifier: Q9UM63
Protein name: Zinc finger protein PLAGL1

Regulation collected from pathway and interaction resources:
- TP53 (Cellular tumor antigen p53) activates PLAGL1 [HPRD, SPIKE; PMID 11360197, 18431400]
- BIRC6+RPS27A complex activates PLAGL1 [SIGNOR; PMID 34199813]
- BIRC6+UBA52 complex activates PLAGL1 [SIGNOR; PMID 34199813]
- BIRC6+UBB complex activates PLAGL1 [SIGNOR; PMID 34199813]
- BIRC6+UBC complex activates PLAGL1 [SIGNOR; PMID 34199813]
- RPS27A+UBE2A complex activates PLAGL1 [SIGNOR; PMID 34199813]
- RPS27A+UBE2B complex activates PLAGL1 [SIGNOR; PMID 34199813]
- RPS27A+UBE2C complex activates PLAGL1 [SIGNOR; PMID 34199813]
- RPS27A+UBE2D1 complex activates PLAGL1 [SIGNOR; PMID 34199813]
- RPS27A+UBE2D2 complex activates PLAGL1 [SIGNOR; PMID 34199813]
- RPS27A+UBE2D3 complex activates PLAGL1 [SIGNOR; PMID 34199813]
- RPS27A+UBE2D4 complex activates PLAGL1 [SIGNOR; PMID 34199813]
- RPS27A+UBE2E1 complex activates PLAGL1 [SIGNOR; PMID 34199813]
- RPS27A+UBE2E2 complex activates PLAGL1 [SIGNOR; PMID 34199813]
- RPS27A+UBE2E3 complex activates PLAGL1 [SIGNOR; PMID 34199813]
- RPS27A+UBE2G1 complex activates PLAGL1 [SIGNOR; PMID 34199813]
- RPS27A+UBE2G2 complex activates PLAGL1 [SIGNOR; PMID 34199813]
- RPS27A+UBE2H complex activates PLAGL1 [SIGNOR; PMID 34199813]
- RPS27A+UBE2I complex activates PLAGL1 [SIGNOR; PMID 34199813]
- RPS27A+UBE2J1 complex activates PLAGL1 [SIGNOR; PMID 34199813]
- RPS27A+UBE2J2 complex activates PLAGL1 [SIGNOR; PMID 34199813]
- RPS27A+UBE2K complex activates PLAGL1 [SIGNOR; PMID 34199813]
- RPS27A+UBE2L3 complex activates PLAGL1 [SIGNOR; PMID 34199813]
- RPS27A+UBE2L5 complex activates PLAGL1 [SIGNOR; PMID 34199813]
- RPS27A+UBE2L6 complex activates PLAGL1 [SIGNOR; PMID 34199813]
- RPS27A+UBE2M complex activates PLAGL1 [SIGNOR; PMID 34199813]
- RPS27A+UBE2N complex activates PLAGL1 [SIGNOR; PMID 34199813]
- RPS27A+UBE2NL complex activates PLAGL1 [SIGNOR; PMID 34199813]
- RPS27A+UBE2Q1 complex activates PLAGL1 [SIGNOR; PMID 34199813]
- RPS27A+UBE2Q2 complex activates PLAGL1 [SIGNOR; PMID 34199813]
- RPS27A+UBE2R2 complex activates PLAGL1 [SIGNOR; PMID 34199813]
- RPS27A+UBE2S complex activates PLAGL1 [SIGNOR; PMID 34199813]
- RPS27A+UBE2T complex activates PLAGL1 [SIGNOR; PMID 34199813]
- RPS27A+UBE2U complex activates PLAGL1 [SIGNOR; PMID 34199813]
- RPS27A+UBE2V1 complex activates PLAGL1 [SIGNOR; PMID 34199813]
- RPS27A+UBE2V2 complex activates PLAGL1 [SIGNOR; PMID 34199813]
- RPS27A+UBE2W complex activates PLAGL1 [SIGNOR; PMID 34199813]
- RPS27A+UBE2Z complex activates PLAGL1 [SIGNOR; PMID 34199813]
- UBA52+UBE2A complex activates PLAGL1 [SIGNOR; PMID 34199813]
- UBA52+UBE2B complex activates PLAGL1 [SIGNOR; PMID 34199813]
- UBA52+UBE2C complex activates PLAGL1 [SIGNOR; PMID 34199813]
- UBA52+UBE2D1 complex activates PLAGL1 [SIGNOR; PMID 34199813]
- UBA52+UBE2D2 complex activates PLAGL1 [SIGNOR; PMID 34199813]
- UBA52+UBE2D3 complex activates PLAGL1 [SIGNOR; PMID 34199813]
- UBA52+UBE2D4 complex activates PLAGL1 [SIGNOR; PMID 34199813]
- UBA52+UBE2E1 complex activates PLAGL1 [SIGNOR; PMID 34199813]
- UBA52+UBE2E2 complex activates PLAGL1 [SIGNOR; PMID 34199813]
- UBA52+UBE2E3 complex activates PLAGL1 [SIGNOR; PMID 34199813]
- UBA52+UBE2G1 complex activates PLAGL1 [SIGNOR; PMID 34199813]
- UBA52+UBE2G2 complex activates PLAGL1 [SIGNOR; PMID 34199813]
- UBA52+UBE2H complex activates PLAGL1 [SIGNOR; PMID 34199813]
- UBA52+UBE2I complex activates PLAGL1 [SIGNOR; PMID 34199813]
- UBA52+UBE2J1 complex activates PLAGL1 [SIGNOR; PMID 34199813]
- UBA52+UBE2J2 complex activates PLAGL1 [SIGNOR; PMID 34199813]
- UBA52+UBE2K complex activates PLAGL1 [SIGNOR; PMID 34199813]
- UBA52+UBE2L3 complex activates PLAGL1 [SIGNOR; PMID 34199813]
- UBA52+UBE2L5 complex activates PLAGL1 [SIGNOR; PMID 34199813]
- UBA52+UBE2L6 complex activates PLAGL1 [SIGNOR; PMID 34199813]
- UBA52+UBE2M complex activates PLAGL1 [SIGNOR; PMID 34199813]
- UBA52+UBE2N complex activates PLAGL1 [SIGNOR; PMID 34199813]
- UBA52+UBE2NL complex activates PLAGL1 [SIGNOR; PMID 34199813]
- UBA52+UBE2Q1 complex activates PLAGL1 [SIGNOR; PMID 34199813]
- UBA52+UBE2Q2 complex activates PLAGL1 [SIGNOR; PMID 34199813]
- UBA52+UBE2R2 complex activates PLAGL1 [SIGNOR; PMID 34199813]
- UBA52+UBE2S complex activates PLAGL1 [SIGNOR; PMID 34199813]
- UBA52+UBE2T complex activates PLAGL1 [SIGNOR; PMID 34199813]
- UBA52+UBE2U complex activates PLAGL1 [SIGNOR; PMID 34199813]
- UBA52+UBE2V1 complex activates PLAGL1 [SIGNOR; PMID 34199813]
- UBA52+UBE2V2 complex activates PLAGL1 [SIGNOR; PMID 34199813]
- UBA52+UBE2W complex activates PLAGL1 [SIGNOR; PMID 34199813]
- UBA52+UBE2Z complex activates PLAGL1 [SIGNOR; PMID 34199813]
- UBB+UBE2A complex activates PLAGL1 [SIGNOR; PMID 34199813]
- UBB+UBE2B complex activates PLAGL1 [SIGNOR; PMID 34199813]
- UBB+UBE2C complex activates PLAGL1 [SIGNOR; PMID 34199813]
- UBB+UBE2D1 complex activates PLAGL1 [SIGNOR; PMID 34199813]
- UBB+UBE2D2 complex activates PLAGL1 [SIGNOR; PMID 34199813]
- UBB+UBE2D3 complex activates PLAGL1 [SIGNOR; PMID 34199813]
- UBB+UBE2D4 complex activates PLAGL1 [SIGNOR; PMID 34199813]
- UBB+UBE2E1 complex activates PLAGL1 [SIGNOR; PMID 34199813]
- UBB+UBE2E2 complex activates PLAGL1 [SIGNOR; PMID 34199813]
- UBB+UBE2E3 complex activates PLAGL1 [SIGNOR; PMID 34199813]
- UBB+UBE2G1 complex activates PLAGL1 [SIGNOR; PMID 34199813]
- UBB+UBE2G2 complex activates PLAGL1 [SIGNOR; PMID 34199813]
- UBB+UBE2H complex activates PLAGL1 [SIGNOR; PMID 34199813]
- UBB+UBE2I complex activates PLAGL1 [SIGNOR; PMID 34199813]
- UBB+UBE2J1 complex activates PLAGL1 [SIGNOR; PMID 34199813]
- UBB+UBE2J2 complex activates PLAGL1 [SIGNOR; PMID 34199813]
- UBB+UBE2K complex activates PLAGL1 [SIGNOR; PMID 34199813]
- UBB+UBE2L3 complex activates PLAGL1 [SIGNOR; PMID 34199813]
- UBB+UBE2L5 complex activates PLAGL1 [SIGNOR; PMID 34199813]
- UBB+UBE2L6 complex activates PLAGL1 [SIGNOR; PMID 34199813]
- UBB+UBE2M complex activates PLAGL1 [SIGNOR; PMID 34199813]
- UBB+UBE2N complex activates PLAGL1 [SIGNOR; PMID 34199813]
- UBB+UBE2NL complex activates PLAGL1 [SIGNOR; PMID 34199813]
- UBB+UBE2Q1 complex activates PLAGL1 [SIGNOR; PMID 34199813]
- UBB+UBE2Q2 complex activates PLAGL1 [SIGNOR; PMID 34199813]
- UBB+UBE2R2 complex activates PLAGL1 [SIGNOR; PMID 34199813]
- UBB+UBE2S complex activates PLAGL1 [SIGNOR; PMID 34199813]
- UBB+UBE2T complex activates PLAGL1 [SIGNOR; PMID 34199813]
- UBB+UBE2U complex activates PLAGL1 [SIGNOR; PMID 34199813]
- UBB+UBE2V1 complex activates PLAGL1 [SIGNOR; PMID 34199813]
- UBB+UBE2V2 complex activates PLAGL1 [SIGNOR; PMID 34199813]
- UBB+UBE2W complex activates PLAGL1 [SIGNOR; PMID 34199813]
- UBB+UBE2Z complex activates PLAGL1 [SIGNOR; PMID 34199813]
- UBC+UBE2A complex activates PLAGL1 [SIGNOR; PMID 34199813]
- UBC+UBE2B complex activates PLAGL1 [SIGNOR; PMID 34199813]
- UBC+UBE2C complex activates PLAGL1 [SIGNOR; PMID 34199813]
- UBC+UBE2D1 complex activates PLAGL1 [SIGNOR; PMID 34199813]
- UBC+UBE2D2 complex activates PLAGL1 [SIGNOR; PMID 34199813]
- UBC+UBE2D3 complex activates PLAGL1 [SIGNOR; PMID 34199813]
- UBC+UBE2D4 complex activates PLAGL1 [SIGNOR; PMID 34199813]
- UBC+UBE2E1 complex activates PLAGL1 [SIGNOR; PMID 34199813]
- UBC+UBE2E2 complex activates PLAGL1 [SIGNOR; PMID 34199813]
- UBC+UBE2E3 complex activates PLAGL1 [SIGNOR; PMID 34199813]
- UBC+UBE2G1 complex activates PLAGL1 [SIGNOR; PMID 34199813]
- UBC+UBE2G2 complex activates PLAGL1 [SIGNOR; PMID 34199813]
- UBC+UBE2H complex activates PLAGL1 [SIGNOR; PMID 34199813]
- UBC+UBE2I complex activates PLAGL1 [SIGNOR; PMID 34199813]
- UBC+UBE2J1 complex activates PLAGL1 [SIGNOR; PMID 34199813]
- UBC+UBE2J2 complex activates PLAGL1 [SIGNOR; PMID 34199813]
- UBC+UBE2K complex activates PLAGL1 [SIGNOR; PMID 34199813]
- UBC+UBE2L3 complex activates PLAGL1 [SIGNOR; PMID 34199813]
- UBC+UBE2L5 complex activates PLAGL1 [SIGNOR; PMID 34199813]
- UBC+UBE2L6 complex activates PLAGL1 [SIGNOR; PMID 34199813]
- UBC+UBE2M complex activates PLAGL1 [SIGNOR; PMID 34199813]
- UBC+UBE2N complex activates PLAGL1 [SIGNOR; PMID 34199813]
- UBC+UBE2NL complex activates PLAGL1 [SIGNOR; PMID 34199813]
- UBC+UBE2Q1 complex activates PLAGL1 [SIGNOR; PMID 34199813]
- UBC+UBE2Q2 complex activates PLAGL1 [SIGNOR; PMID 34199813]
- UBC+UBE2R2 complex activates PLAGL1 [SIGNOR; PMID 34199813]
- UBC+UBE2S complex activates PLAGL1 [SIGNOR; PMID 34199813]
- UBC+UBE2T complex activates PLAGL1 [SIGNOR; PMID 34199813]
- UBC+UBE2U complex activates PLAGL1 [SIGNOR; PMID 34199813]
- UBC+UBE2V1 complex activates PLAGL1 [SIGNOR; PMID 34199813]
- UBC+UBE2V2 complex activates PLAGL1 [SIGNOR; PMID 34199813]
- UBC+UBE2W complex activates PLAGL1 [SIGNOR; PMID 34199813]
- UBC+UBE2Z complex activates PLAGL1 [SIGNOR; PMID 34199813]
- FOXP3 (Forkhead box protein P3) regulates transcription of PLAGL1 [HTRIdb; PMID 20554955]
- TP53 (Cellular tumor antigen p53) induces transcription of PLAGL1 [DoRothEA-reviews, TRRUST, DoRothEA confidence A; PMID 11896574]
- hsa-miR-379-3p targets the mRNA of PLAGL1 [miRTarBase; PMID 32032531]
- hsa-miR-410-3p targets the mRNA of PLAGL1 [miRTarBase; PMID 32032531]
- Binding partners, no direction known: AR [Cui2007, SPIKE, Wang; PMID 10669760]; SMAD3 [HPRD, SPIKE; PMID 15231748]

Intercellular roles and location: intracellular
NetPath pathways: Androgen receptor (AR)